CBX3: innate immunity interactions
Curated in InnateDB. Organism: Homo sapiens.

EED physically associates with CBX3 (physical association). anti bait coimmunoprecipitation, epithelial cell, prostate gland, PMID 24457600
RNF2 (RING1B) physically associates with CBX3 (physical association). anti bait coimmunoprecipitation, epithelial cell, prostate gland, PMID 24457600